Increased, Proliferation (Endothelial cells) leads to Increased, Angiogenesis
Key event relationship 1266, AOP-Wiki
Upstream event: Increased, Proliferation (Endothelial cells)
Downstream event: Increased, Angiogenesis

Taxa (evidence): Homo sapiens (high)
Life stages: Adult (high)
Sex: Mixed (high)

Part of:
- Estrogen receptor activation leading to breast cancer (AOP 200)

Description:
The activation of the AhR can lead to an increased endothelial cell migration. This was found when HMEC-1 or EA.hy926 cells were co-cultured with ER-positive MCF-7 cells and triple negative MDA-MB-231 cells (Pontillo et al., 2015 Nov 19, Zárate et al., 2020 Aug). The assay mainly used was the Matrigel® / tube formation assay. Only one study found an increase in endothelial cell proliferation and not migration, therefore it was not kept as a KE (Pontillo et al., 2015 Nov 19). The main pathway explaining this relationship was again related to the activation of COX2 and subsequently to the increase in VEGF. The association between the activation of the AhR and endothelial cell migration was classified as “weak” since only 2 studies explored this feature, and both used hexachlorobenzene as a stressor. However, these works were robust with strong evidence, and both found a reversed association after AhR blockage. No contradicting results were found in the scientific literature.
As opposed to our work, another AOP displayed a link between AhR activation and angiogenesis (AOP 150) and found that activation of the receptor could decrease VEGF production with moderate evidence and quantitative understanding. It must be noted that these AOPs applied only to chicken, zebrafish, and certain rodents whereas our AOP concerns humans. As detailed further, the AhR presents a variability between species which must be considered.